IDI1 (Homo sapiens): relations recorded in Recon X
The pairs below are inferred automatically from reactions and complexes. Any citations are for those, not for the pair itself.

IDI1 catalyses a step that follows the step catalysed by MVD [PMID 8188698, 8626466, 8806705, 11111079, 18823933].
IDI1 catalyses a step that precedes the step catalysed by FDPS [PMID 7295734, 8188698, 8806705, 9741684, 10026212, 11111079 and 2 more].
IDI1 controls consumption of isopentenyl diphosphate(3-) [PMID 8806705, 11111079]; prenyl diphosphate(3-) [PMID 11111079].
IDI1 controls production of isopentenyl diphosphate(3-) [PMID 11111079]; prenyl diphosphate(3-) [PMID 8806705, 11111079].